MNXR109745: R05663

Reaction: 2 H(+) (MNXM1) + o-toluate (MNXM6362) + NADPH (MNXM738702) = NADP(+) (MNXM5) + 2-methylbenzaldehyde (MNXM6361) + H2O (WATER)
Mass and charge balanced.
Compounds:
- H(+) (MNXM1; mnx:PROTON), H, charge 1, SMILES [H+]
- o-toluate (MNXM6362; chebi:28872), C8H7O2, charge -1, SMILES CC1=CC=CC=C1C(=O)[O-]
- NADPH (MNXM738702; chebi:57783), C21H26N7O17P3, charge -4, SMILES NC(=O)C1=CN([C@@H]2O[C@H](COP(=O)([O-])OP(=O)([O-])OC[C@H]3O[C@@H](N4C=NC5=C4N=CN=C5N)[C@H](OP(=O)([O-])[O-])[C@@H]3O)[C@@H](O)[C@H]2O)C=CC1
- NADP(+) (MNXM5; chebi:58349), C21H25N7O17P3, charge -3, SMILES NC(=O)C1=CC=C[N+]([C@@H]2O[C@H](COP(=O)([O-])OP(=O)([O-])OC[C@H]3O[C@@H](N4C=NC5=C4N=CN=C5N)[C@H](OP(=O)([O-])[O-])[C@@H]3O)[C@@H](O)[C@H]2O)=C1
- 2-methylbenzaldehyde (MNXM6361; chebi:27434), C8H8O, charge 0, SMILES CC1=CC=CC=C1C=O
- H2O (WATER; mnx:WATER), H2O, charge 0, SMILES [H]O[H]
EC numbers: 1.2.1.28 (benzaldehyde dehydrogenase (NAD(+))); 1.2.1.7 (benzaldehyde dehydrogenase (NADP(+)))

The same reaction in each source database:
- KEGG R05663: 2-Methylbenzaldehyde + NADP+ + H2O <=> o-Toluate + NADPH + H+
- ModelSEED rxn03934 (R05663): H2O + NADP + o-Tolualdehyde = NADPH + 2 H+ + o-Toluate
